MNXR170941: reaction in the MetaNetX namespace

Reaction: (4S)-4-(5,5-dimethylcyclohex-1-en-1-yl)cyclohex-1-ene-1-carbaldehyde + oxidized [NADPH--hemoprotein reductase] + 2 H2O = [(4S)-4-(5,5-dimethylcyclohex-1-en-1-yl)-cyclohex-1-en-1-yl]methanol + reduced [NADPH--hemoprotein reductase] + O2
Not balanced or not checked.

The same reaction in each source database:
- Rhea 57552: [(4S)-4-(5,5-dimethylcyclohex-1-en-1-yl)-cyclohex-1-en-1-yl]methanol + reduced [NADPH--hemoprotein reductase] + O2 = (4S)-4-(5,5-dimethylcyclohex-1-en-1-yl)cyclohex-1-ene-1-carbaldehyde + oxidized [NADPH--hemoprotein reductase] + 2 H2O + H(+)
